3-dehydro-alpha-D-glucose (cpd22007) in ModelSEED biochemistry

formula C6H10O6, charge 0, mass 178.0; SMILES O=C1[C@@H](O)C(O)O[C@H](CO)[C@H]1O; InChIKey APIQNBNBIICCON-KCLVSGOISA-N

Synonyms: 3-dehydro-D-glucopyranose; 3-dehydro-alpha-glucose; 3-keto-D-glucose; 3-keto-alpha-D-glucose

MetaCyc 3-DEHYDRO-ALPHA-GLUCOSE, 3-Dehydro-D-Glucopyranose

Formed in:
- H2O + 3-Ketosucrose => D-Fructose + 3-dehydro-alpha-D-glucose (rxn17760, EC 3.2.1.-)
- NADP + alpha-D-Glucose <=> NADPH + H+ + 3-dehydro-alpha-D-glucose (rxn19990, EC 1.1.1.-)
- H2O + 3-Ketosucrose => 3-dehydro-alpha-D-glucose + beta-D-Fructose (rxn35676, EC 3.2.1.-)
- NADP + D-Glucose <=> NADPH + H+ + 3-dehydro-alpha-D-glucose (rxn48261)
- H2O + 3'-keto-alpha,alpha-trehalose => D-Glucose + 3-dehydro-alpha-D-glucose (rxn59657)
- H2O + 3'-dehydromaltose => D-Glucose + 3-dehydro-alpha-D-glucose (rxn60271)
Consumed in:
- Puerarin + 3-dehydro-alpha-D-glucose <=> D-Glucose + 3''-dehydropuerarin (rxn58784)
- 3-dehydro-alpha-D-glucose => H2O + 3-dehydrolevoglucosan (rxn60346)
- 3-dehydro-alpha-D-glucose => H2O + (2R,3R)-3,5-dihydroxy-2-(hydroxymethyl)-2,3-dihydropyran-4-one (rxn60613)